diazene
Homo sapiens, Comparative Toxicogenomics Database, MeSH C038867

Diazene analog affects the expression of:
- BIRC5 (PMID 16061352)

Diazene analog results in increased expression of:
- CDKN1A (PMID 16061352)
